Relations of Homo sapiens WWOX in PhosphoSitePlus, through Pathway Commons

WWOX has its phosphorylation controlled by SRC [PMID 12514174, 15070730, 15126504, 15580310, 15664696, 16115915 and 12 more]; TNK2 [PMID 16288044, 24899407].